Reaction: N-hexacosanoylsphinganine (MNXM63798) + CoA (MNXM727276) = Hexacosanoyl-CoA (MNXM727223) + sphinganine (MNXM733692)
Not balanced or not checked.
Compounds:
- N-hexacosanoylsphinganine (MNXM63798; chebi:52962), C44H89NO3, charge 0, SMILES CCCCCCCCCCCCCCCCCCCCCCCCCC(=O)N[C@@H](CO)[C@H](O)CCCCCCCCCCCCCCC
- CoA (MNXM727276; chebi:57287), C21H32N7O16P3S, charge -4, SMILES CC(C)(COP(=O)([O-])OP(=O)([O-])OC[C@H]1O[C@@H](N2C=NC3=C2N=CN=C3N)[C@H](O)[C@@H]1OP(=O)([O-])[O-])[C@@H](O)C(=O)NCCC(=O)NCCS
- Hexacosanoyl-CoA (MNXM727223; seedM:cpd15241)
- sphinganine (MNXM733692; chebi:57817), C18H40NO2, charge 1, SMILES CCCCCCCCCCCCCCC[C@@H](O)[C@@H]([NH3+])CO

The same reaction in each source database:
- ModelSEED: Sphinganine + Hexacosanoyl-CoA = CoA + 2 H+ + Ceramide-1 Sphinganine:n-C26:0)

Names: alkaline ceramidase (ceramide-1), endoplasmic reticulum; CERASE126er; Ceramide-1 synthase (26C); alkaline ceramidase (ceramide-1); CERS126

Source identifiers: ModelSEED rxn09606, ModelSEED rxn30359
MetaNetX MNXR126619
